Enzyme class EC 5.6.-.-: Isomerases > Isomerases altering macromolecular conformation

Members:

- EC 5.6.1.-: Enzymes altering polypeptide conformation or assembly
- EC 5.6.2.-: Enzymes altering nucleic acid conformation
